One subsystem of OptFlux repository model iFap484, a genome-scale metabolic model of Faecalibacterium prausnitzii: 2 reactions and 4 genes.

1. Cadmium (Cd+2) ABC transporter (periplasm), EC 3.6.3.3, 3.6.3.46
   ATP_C10H16N5O13P3 [cytosol] + H2O_H2O [cytosol] + Cadmium_Cd [cytosol] → ADP_C10H15N5O10P2 [cytosol] + H+ [cytosol] + Phosphate_H3O4P [cytosol] + Cadmium_Cd [extraorganism]
   Genes: FAEPRAA2165_00119 and FAEPRAA2165_03256

2. cadmium (+2) transport in via permease (no H+)
   Cadmium_Cd [extraorganism] → Cadmium_Cd [cytosol]
   Genes: FAEPRAA2165_00777 and FAEPRAA2165_02238

Subsystem: Cadmium